MNXR120626: reaction in the MetaNetX namespace

Reaction: phenylacetyl-CoA (MNXM1104563) + 6-aminopenicillanate (MNXM2495) = penicillin G (MNXM1812) + H(+) (MNXM1) + CoA (MNXM727276)
Mass and charge balanced.
Compounds:
- phenylacetyl-CoA (MNXM1104563; chebi:57390), C29H38N7O17P3S, charge -4, SMILES CC(C)(COP(=O)([O-])OP(=O)([O-])OC[C@H]1O[C@@H](N2C=NC3=C2N=CN=C3N)[C@H](O)[C@@H]1OP(=O)([O-])[O-])[C@@H](O)C(=O)NCCC(=O)NCCSC(=O)CC1=CC=CC=C1
- 6-aminopenicillanate (MNXM2495; chebi:57869), C8H12N2O3S, charge 0, SMILES CC1(C)S[C@@H]2[C@H]([NH3+])C(=O)N2[C@H]1C(=O)[O-]
- penicillin G (MNXM1812; chebi:51354), C16H17N2O4S, charge -1, SMILES CC1(C)S[C@@H]2[C@H](NC(=O)CC3=CC=CC=C3)C(=O)N2[C@H]1C(=O)[O-]
- H(+) (MNXM1; mnx:PROTON), H, charge 1, SMILES [H+]
- CoA (MNXM727276; chebi:57287), C21H32N7O16P3S, charge -4, SMILES CC(C)(COP(=O)([O-])OP(=O)([O-])OC[C@H]1O[C@@H](N2C=NC3=C2N=CN=C3N)[C@H](O)[C@@H]1OP(=O)([O-])[O-])[C@@H](O)C(=O)NCCC(=O)NCCS

The same reaction in each source database:
- MetaCyc RXN-17062: 6-aminopenicillanate + phenylacetyl-CoA => penicillin G + coenzyme A + H+
- ModelSEED rxn47608: Phenylacetyl-CoA + 6-Aminopenicillanate = CoA + H+ + Penicillin G
